UDP-N-acetyl-D-glucosamine biosynthesis II

Organism: Homo sapiens
Source: HumanCyc 17.1

Identifier: UDPNACETYLGALSYN-PWY
Synonyms: UDP-N-acetyl-D-glucosamine biosynthesis II; UDP-N-acetylgalactosamine biosynthesis
Pathway class: UDP-N-acetyl-D-glucosamine Biosynthesis
Evidence: computational, experimental
References: PMID 16408321

Summary:
Sugar and amino sugar residues are converted to sugar nucleotides prior to their incorporation into structural polysaccharides via UDP-sugar transferases. In this pathway, UDP-N-acetyl-D-glucosamine (UDP-GlcNAc) is the amino sugar nucleotide donor of N-acetyl-D-glucosamine (GlcNAc) residues for the biosynthesis of glycosylated proteins and cell surface structures. In this pathway, fructose-6-phosphate produced during glycolysis (see pathway glycolysis I (from glucose 6-phosphate)) is transaminated and isomerized to glucosamine-6-phosphate, followed by acetylation to N-acetyl-D-glucosamine-6-phosphate, isomerization to N-acetyl-D-glucosamine-1-phosphate, and uridylation to UDP-GlcNAc. This cytosolic pathway is highly regulated. UDP-GlcNAc donates GlcNAc residues for the biosynthesis of several classes of compounds, including N-linked glycans (see pathway dolichyl-diphosphooligosaccharide biosynthesis), glycosylphosphatidylinositol (GPI)-anchored proteins, glycolipids, and chitin, a homopolymer of GlcNac (in [PMID 14555471]). UDP-GlcNAc can be converted to UDP-N-acetyl-D-galactosamine by UDP-N-acetyl-D-glucosamine 4-epimerase. N-acetyl-D-galactosamine is a component of several different kinds of cell surface structures and glycosylated proteins (see pathway UDP-N-acetyl-D-galactosamine biosynthesis I). A UDP-N-acetylglucosamine 2-epimerase (EC 5.1.3.14) produces UDP-N-acetyl-D-mannosamine for N-glycosylated mannoprotein biosynthesis. Reviewed in [PMID 16408321].

Reaction steps:
1. D-fructose 6-phosphate + L-glutamine <=> L-glutamate + D-glucosamine-6-phosphate (EC 2.6.1.16; L-GLN-FRUCT-6-P-AMINOTRANS-RXN)
   enzyme: Glucosamine--fructose-6-phosphate aminotransferase [isomerizing] 2, encoded by GFPT2; located in cytoplasm
   enzyme: glutamine:fructose-6-phosphate amidotransferase, encoded by GFPT1; inhibited by N-acetyl-D-glucosamine-6-phosphate, UDP-N-acetyl-α-D-glucosamine (competitive), D-glucosamine-6-phosphate (competitive), AMP, UDP-N-acetyl-D-galactosamine, dTMP, UMP, CMP, GMP; located in cytoplasm; evidence: experimental, PMID 11842094. Note: Glutamine:fructose-6-phosphate amidotransferase catalyzes the first committed step in the cytoplasmic hexosamine biosynthetic pathway in eukaryotes. The enzyme is rate-limiting in this pathway (in [PMID 11842094]). The reaction is essentially irreversible and consists of two steps: transfer of the glutamine amide group to fructose-6-phosphate, and isomerization of fructose-6-phosphate to N-acetylglucosamine-6-phosphate. The enzyme is highly specific for L-glutamine and fructose-6-phosphate as substrates. Reviewed in [PMID 16408321]. The human enzyme has been shown to be feedback-inhibited by both UDP-N-acetyl-D-glucosamine, and glucosamine-6-phosphate. The transition state analog 2-amino-2-deoxyaminoglucitol 6-phosphate was a potent inhibitor. Less potent inhibitors included UDP-N-acetyl-D-galactosamine, N-acetyl-glucosamine-6-phosphate, and nucleotide monophosphates [PMID 11842094]. Recombinant human glutamine:fructose-6-phosphate amidotransferase I was overexpressed in Escherichia coli and purified. However, its subunit structure was not reported [PMID 11842094]. The relative molecular mass of the subunit was determined by SDS-PAGE [PMID 1460020]. The enzyme is a member of the amidotransferase family, class II. It contains an N-terminal glutamine hydrolase domain and a C-terminal isomerase domain. It has a complex reaction mechanism that involves initial binding of fructose-6-phosphate, followed by glutamine binding. Released ammonia travels through a hydrophobic channel between the hydrolase and isomerase domains. The eukaryotic enzyme is a homotetramer, in contrast to the homodimeric prokaryotic enzyme. The pathway end product UDP-N-acetylglucosamine inhibits the in vitro activity of the eukaryotic, but not the prokaryotic, enzyme. Reviewed in [PMID 16408321].. The enzyme controls the flux of glucose into the hexosamine pathway. Increased production of the pathway end product UDP-N-acetylglucosamine has been implicated in the development of insulin resistance (in [PMID 11842094, 1460020]).
2. acetyl-CoA + D-glucosamine-6-phosphate => H+ + coenzyme A + N-acetyl-D-glucosamine-6-phosphate (EC 2.3.1.4; GLUCOSAMINEPNACETYLTRANS-RXN)
   enzyme: Glucosamine 6-phosphate N-acetyltransferase, encoded by GNPNAT1
   enzyme: glucosamine-phosphate N-acetyltransferase 1, gene not recorded
3. N-acetyl-D-glucosamine-6-phosphate => N-acetyl-α-D-glucosamine 1-phosphate (EC 5.4.2.3; PHOSACETYLGLUCOSAMINEMUT-RXN)
   enzyme: phosphoacetylglucosamine mutase, encoded by PGM3; activated by α-glucose-1,6-bisphosphate; evidence: experimental, PMID 11004509. Note: Phosphoacetylglucosamine mutase catalyzes the interconversion of N-acetylglucosamine-6-phosphate and N-acetylglucosamine-1-phosphate. The recombinant human enzyme was expressed in Escherichia coli as a glutathione S-transferase fusion protein and purified. Kinetic parameters for N-acetylglucosamine-6-phosphate for wild-type and mutant forms of the fusion protein were determined. In this assay, the biosynthesis of the final product UDP-N-acetylglucosamine from N-acetylglucosamine-6-phosphate was determined in the presence of Saccharomyces cerevisiae UDP-N-acetylglucosamine pyrophosphorylase and UTP [PMID 11004509]. The subunit structure of N-acetylglucosamine-phosphate mutase from Homo sapiens has not been reported. This enzyme belongs to the phosphohexose mutase family (reviewed in [PMID 16408321]).
4. UTP + N-acetyl-α-D-glucosamine 1-phosphate + H+ => diphosphate + UDP-N-acetyl-α-D-glucosamine (EC 2.7.7.23; NAG1P-URIDYLTRANS-RXN)
   enzyme: UDP-N-acetylglucosamine pyrophosphorylase, encoded by UAP1; evidence: PMID 8025165, 9603950. Note: UDP-N-acetylglucosamine pyrophosphorylase 1 (sperm associated antigen 2) [PMID 11125071]
   enzyme: UDP-N-acetylglucosamine pyrophosphorylase, gene not recorded (protein unknown//unknown)

Genes (11): GFPT2, GFPT1, GNPNAT1, PGM3, UAP1, GCK, GPI, HK1, HK2, HK3, HKDC1
